NOD1: innate immunity interactions
Curated in InnateDB. Organism: Homo sapiens.

- ATG16L1 interacts with NOD1 (physical association). anti tag coimmunoprecipitation, epithelial cell, embryonic kidney cell line, PMID 19898471; affinity chromatography technology, PMID 23300079
- BID interacts with NOD1 (physical association). anti tag coimmunoprecipitation, epithelial cell, embryonic kidney cell line, PMID 21552281
- Complex of 3 interactors (physical association). anti tag coimmunoprecipitation, kidney cell line, PMID 19667203
- NLRC4 interacts with NOD1 (physical association; NLRC4 dna). anti tag coimmunoprecipitation, kidney cell line, PMID 15107016; coimmunoprecipitation, PMID 15107016
- NOD1 interacts with RIPK2 (physical association). two hybrid, PMID 19337385; affinity chromatography technology, PMID 10329646; coimmunoprecipitation, PMID 10329646; affinity chromatography technology, PMID 16517750; affinity chromatography technology, PMID 23300079; coimmunoprecipitation, epithelial cell, embryonic kidney cell line, PMID 24958724
- NOD1 physically associates with NOD1 (physical association). x-ray crystallography, PMID 18186648; coimmunoprecipitation, PMID 10329646
- NOD1 physically interacts with ACAP1 (physical interaction). anti tag coimmunoprecipitation, kidney cell line, PMID 17005562; coimmunoprecipitation, epithelial cell, colonic adenocarcinoma cell line, PMID 17005562
- NOD1 physically interacts with CARD6 (physical interaction). anti tag coimmunoprecipitation, kidney cell line, PMID 12775719
- NOD1 physically interacts with COPS3 (physical interaction). two hybrid, PMID 17337451; anti tag coimmunoprecipitation, kidney cell line, PMID 17337451
- NOD1 physically interacts with COPS5 (physical interaction). anti tag coimmunoprecipitation, kidney cell line, PMID 17337451
- NOD1 physically interacts with COPS6 (physical interaction). anti tag coimmunoprecipitation, kidney cell line, PMID 17337451
- NOD1 physically interacts with COPS7A (physical interaction). anti tag coimmunoprecipitation, kidney cell line, PMID 17337451
- NOD1 physically interacts with COPS8 (physical interaction). anti tag coimmunoprecipitation, kidney cell line, PMID 17337451
- NOD1 physically interacts with GPS1 (physical interaction). two hybrid, PMID 17337451; anti tag coimmunoprecipitation, kidney cell line, PMID 17337451
- NOD1 physically interacts with HSP90AA1 (physical interaction). anti tag coimmunoprecipitation, epithelial cell, breast adenocarcinoma cell line, PMID 17420470
- NOD1 physically interacts with SUGT1 (physical interaction). anti tag coimmunoprecipitation, epithelial cell, breast adenocarcinoma cell line, PMID 17420470; anti tag coimmunoprecipitation, kidney cell line, PMID 17435760
- NOD1 physically interacts with TRIP6 (physical interaction). flag tag coimmunoprecipitation, PMID 15657077